diphenolic acid
Gallus gallus, Comparative Toxicogenomics Database, MeSH C000622346

Interactions in context:
- diphenolic acid binds to and results in increased activity of ESR1 protein (PMID 33049310)
